OR1N2 (Homo sapiens): relations recorded in Comparative Toxicogenomics Database

OR1N2 is affected by aflatoxin B1 [PMID 27153756]; atrazine [PMID 22378314]; disodium selenite [PMID 18175754].